An enzyme

[Reaction]
ATP + 2-methylpropanoate = ADP + 2-methylpropanoyl phosphate

[Reactions in KEGG]
ATP + 2-Methylpropanoate <=> ADP + 2-Methylpropanoyl phosphate (R04002)

[Substrates]
ATP; 2-methylpropanoate

[Products]
ADP; 2-methylpropanoyl phosphate

Name of this enzyme: branched-chain-fatty-acid kinase
EC 2.7.2.14
Class: Transferases > Transferring phosphorus-containing groups > Phosphotransferases with a carboxy group as acceptor
Systematic name: ATP:branched-chain-fatty-acid 1-phosphotransferase
Also called: isobutyrate kinase

[Comment]
3-Methylbutanoate, 2-methylbutanoate, pentanoate, butanoate and propanoate can also act as acceptors (cf. EC 2.7.2.7 butyrate kinase).

[History]
EC 2.7.2.14 created 1990

[References]
Harwood CS and Canale-Parola E. Properties of acetate kinase isozymes and a branched-chain fatty acid kinase from a spirochete. J Bacteriol 152:246-54 (1982) PMID:6288660
